CellML model, repository ModelEngineering/ExplorerSB: Models Of Respiratory Rhythm Generation In The Pre-Botzinger Complex. I. Bursting Pacemaker Neurons

Publication: PMID 10400966

This CellML model runs in OpenCell and COR to reproduce the published results (Figure 5 A3 where E_L = -50 mv). Please note that the model has to be run for a duration of 10000 ms with a step size of 0.01 ms and a high point density of 100000 points/graph. This model represents model 2 from the published paper (which includes a slow potassium current).
ABSTRACT: A network of oscillatory bursting neurons with excitatory coupling is hypothesized to define the primary kernel for respiratory rhythm generation in the pre-Botzinger complex (pre-BotC) in mammals. Two minimal models of these neurons are proposed. In model 1, bursting arises via fast activation and slow inactivation of a persistent Na+ current INaP-h. In model 2, bursting arises via a fast-activating persistent Na+ current INaP and slow activation of a K+ current IKS. In both models, action potentials are generated via fast Na+ and K+ currents. The two models have few differences in parameters to facilitate a rigorous comparison of the two different burst-generating mechanisms. Both models are consistent with many of the dynamic features of electrophysiological recordings from pre-BotC oscillatory bursting neurons in vitro, including voltage-dependent activity modes (silence, bursting, and beating), a voltage-dependent burst frequency that can vary from 0.05 to greater than 1 Hz, and a decaying spike frequency during bursting. These results are robust and persist across a wide range of parameter values for both models. However, the dynamics of model 1 are more consistent with experimental data in that the burst duration decreases as the baseline membrane potential is depolarized and the model has a relatively flat membrane potential trajectory during the interburst interval. We propose several experimental tests to demonstrate the validity of either model and to differentiate between the two mechanisms.
The complete original paper reference is cited below:
Models of Respiratory Rhythm Generation in the Pre-Botzinger Complex. I. Bursting Pacemaker Neurons, Robert J. Butera, Jr., John Rinzel and Jeffrey C. Smith, 1999, Journal of Neurophysiology, 81, 382-397. PubMed ID: 10400966

Component membrane
  values: V = -55 millivolt, C = 21 picoF, i_app = 0 picoA
  d(V)/dtime = (-(i_NaP + i_KS + i_Na + i_K + i_L + i_tonic_e) + i_app) / C
Component fast_sodium_current
  values: E_Na = 50 millivolt, g_Na = 28 nanoS
  i_Na = g_Na * m_infinity^3 * (1 - n) * (V - E_Na)
Component fast_sodium_current_m_gate
  values: theta_m = -34 millivolt, sigma_m = -5 millivolt
  m_infinity = 1 / (1 + exp((V - theta_m) / sigma_m))
Component fast_sodium_current_n_gate
  values: n = 0.01, tau_n_max = 10 millisecond, theta_n = -29 millivolt, sigma_n = -4 millivolt
  d(n)/dtime = (n_infinity - n) / tau_n
  n_infinity = 1 / (1 + exp((V - theta_n) / sigma_n))
  tau_n = tau_n_max / cosh((V - theta_n) / (2 * sigma_n))
Component potassium_current
  values: E_K = -85 millivolt, g_K = 11.2 nanoS
  i_K = g_K * n^4 * (V - E_K)
Component potassium_current_n_gate
  values: n = 0.01, tau_n_max = 10 millisecond, theta_n = -29 millivolt, sigma_n = -4 millivolt
  d(n)/dtime = (n_infinity - n) / tau_n
  n_infinity = 1 / (1 + exp((V - theta_n) / sigma_n))
  tau_n = tau_n_max / cosh((V - theta_n) / (2 * sigma_n))
Component slow_potassium_current
  values: g_KS = 5.6 nanoS
  i_KS = g_KS * k * (V - E_K)
Component slow_potassium_current_k_gate
  values: k = 0.22, tau_k_max = 10000 millisecond, theta_k = -38 millivolt, sigma_k = -6 millivolt
  d(k)/dtime = (k_infinity - k) / tau_k
  k_infinity = 1 / (1 + exp((V - theta_k) / sigma_k))
  tau_k = tau_k_max / cosh((V - theta_k) / (2 * sigma_k))
Component persistent_sodium_current
  values: g_NaP = 2.8 nanoS
  i_NaP = g_NaP * m_infinity * (V - E_Na)
Component persistent_sodium_current_m_gate
  values: theta_m = -40 millivolt, sigma_m = -6 millivolt
  m_infinity = 1 / (1 + exp((V - theta_m) / sigma_m))
Component leakage_current
  values: g_L = 2.8 nanoS, E_L = -50 millivolt
  i_L = g_L * (V - E_L)
Component tonic_current
  values: g_tonic_e = 0 nanoS, E_syn_e = 0 millivolt
  i_tonic_e = g_tonic_e * (V - E_syn_e)